Reaction class: C1a-C1b:*-O2a:C1c-C1c
KEGG reaction class RC01614 (atom-type changes at the reaction centre, the different atoms and the matched atoms)

Substrate-product pairs
  3alpha,7alpha,12alpha,26-Tetrahydroxy-5beta-cholestane / 5beta-Cyprinolsulfate

Reactions
  3alpha,7alpha,12alpha,26-Tetrahydroxy-5beta-cholestane <=> 5beta-Cyprinolsulfate (R04808)

Pathways
  Primary bile acid biosynthesis (rn00120)
